Exendin-2-long (UniProt P04204, HMDBP14613)

Organism: Heloderma suspectum
Specific function: Has vasoactive intestinal peptide(VIP)/secretin-like biological activity. Interacts with rat and human VIP receptors 1 (VIPR1) and 2 (VIPR2), with the highest affinity for the human VIPR2. Induces hypotension that is mediated by relaxation of cardiac smooth muscle. This vasodilation may not be transduced by VIP or PACAP receptors.
Domains: Hormone_2 (PF00123)

Gene Ontology
Biological process: regulation of blood pressure
Cellular component: extracellular region
Molecular function: hormone activity; toxin activity

References
PMID 19837656, PMID 9545315, PMID 10880980, PMID 9928018, PMID 15003357, PMID 6439576, PMID 3569266, PMID 8634236